P2RX6 (Homo sapiens): relations recorded in Comparative Toxicogenomics Database
Pathway Commons computed the links between genes from records about chemicals. Many just mean that two genes share a chemical or a treatment in the cited papers.

P2RX6 has its expression controlled by TGFB1 [PMID 30165855].
P2RX6 is affected by 17beta-estradiol [PMID 30165855]; BKM120 [PMID 36139627]; N(alpha)-methyl-L-tryptophan [PMID 31054353]; atrazine [PMID 22378314]; benzo[a]pyrene [PMID 27901495]; lead(0) [PMID 28903495]; ozone [PMID 23033980, 33026818]; sotorasib [PMID 36139627]; sunitinib [PMID 31533062]; temozolomide [PMID 31758290]; trametinib [PMID 36139627]; valproic acid [PMID 29154799].